Organism: Homo sapiens

Regulation collected from pathway and interaction resources:
1. FOXP3 (Forkhead box protein P3) regulates transcription of [this gene product] [HTRIdb; PMID 20554955]

Intercellular roles and location: ecm, intracellular, intracellular intercellular related

Target: PLEKHH3
Identifier: Q7Z736
Protein name: Pleckstrin homology domain-containing family H member 3